quinoline yellow
Caenorhabditis elegans, Comparative Toxicogenomics Database, MeSH C019303

Quinoline yellow results in increased expression of mRNA:
- dat-1 (PMID 37254351)

Effects on cell and tissue processes:
- quinoline yellow affects detection of oxidative stress (PMID 37254351)
- [quinoline yellow affects detection of oxidative stress] which results in increased abundance of Reactive Oxygen Species (PMID 37254351)
- [quinoline yellow affects detection of oxidative stress] which results in increased abundance of Superoxides (PMID 37254351)
- quinoline yellow affects determination of adult lifespan (PMID 37254351)
- quinoline yellow affects pigment accumulation in tissues (PMID 37254351)
- [quinoline yellow affects pigment accumulation in tissues] which results in increased abundance of Lipofuscin (PMID 37254351)
